# Ethylbenzene
KEGG compound C07111
Also called: Phenylethane; Ethylbenzol; Ethylenzene

Properties
- Formula: C8H10
- Exact mass: 106.0783
- Mol weight: 106.16

Reactions
- Ethylbenzene <=> Styrene + 2 H+ (R05424, EC 1.14.12.12)
- Ethylbenzene + Oxygen + NADH + H+ <=> (S)-1-Phenylethanol + NAD+ + H2O (R05425, EC 1.14.12.12)
- Ethylbenzene + Oxygen + NADH + H+ <=> cis-1,2-Dihydro-3-ethylcatechol + NAD+ (R05440, EC 1.14.12.-)
- Ethylbenzene + H2O <=> 1-Phenylethanol + 2 H+ (R05495, EC 1.17.-.-)
- Ethylbenzene + H2O + Acceptor <=> (S)-1-Phenylethanol + Reduced acceptor (R05745, EC 1.17.99.2)

Pathways
- Ethylbenzene degradation (map00642)
- Metabolic pathways (map01100)
- Microbial metabolism in diverse environments (map01120)
- Degradation of aromatic compounds (map01220)

Cross-references
- CAS: 100-41-4
- PubChem: 9322
- ChEBI: 16101
- PDB-CCD: PYJ[PDBj]
- J-GLOBAL: J3.589K
